Pentose phosphate pathway in Escherichia coli (strain 55989 / EAEC)

Class: Carbohydrate degradation

Sub-pathway: D-ribose 5-phosphate from D-ribulose 5-phosphate (non-oxidative stage)
Step 1 of 1: Ribose-5-phosphate isomerase A, gene rpiA (EC55989_3202), UniProt B7LFH2, EC 5.3.1.6
  aldehydo-D-ribose 5-phosphate = D-ribulose 5-phosphate [RHEA:14657]
  Evidence for the pathway: by sequence model

Sub-pathway: D-ribulose 5-phosphate from D-glucose 6-phosphate (oxidative stage)
Step 2 of 3: 6-phosphogluconolactonase, gene pgl (EC55989_0747), UniProt B7LB75, EC 3.1.1.31
  6-phospho-D-glucono-1,5-lactone + H2O = 6-phospho-D-gluconate + H(+) [RHEA:12556]
  Evidence for the pathway: by sequence model
